11,12-methylene-octadecanoyl-[acyl-carrier protein] (cpd16238) in ModelSEED biochemistry

Formed in:
- Octadecenoyl-ACP <=> 11,12-methylene-octadecanoyl-[acyl-carrier protein] (rxn11311)
Consumed in:
- Glycerol-3-phosphate + 0.0913 Myristoyl-ACP + 0.2941 hexadecanoyl-acp + 0.4359 Octadecenoyl-ACP + 0.0116 Stearoyl-[acyl-carrier protein] + 0.0061 tetradecenoyl-[acyl-carrier protein] + 0.027 hexadecenoyl-[acyl-carrier protein] + 0.1341 11,12-methylene-octadecanoyl-[acyl-carrier protein] <=> ACP + acylglycerol 3-phosphate (rxn11352)
- Glycerol-3-phosphate + 0.1825 Myristoyl-ACP + 0.5883 hexadecanoyl-acp + 0.8718 Octadecenoyl-ACP + 0.0231 Stearoyl-[acyl-carrier protein] + 0.0121 tetradecenoyl-[acyl-carrier protein] + 0.0539 hexadecenoyl-[acyl-carrier protein] + 0.2682 11,12-methylene-octadecanoyl-[acyl-carrier protein] <=> 1,2-diacyl-sn-glycerol 3-phosphate + 2 ACP (rxn11353)